EC 1.15.1.2: superoxide reductase (BRENDA) (part 3 of 4)
Reaction: superoxide + reduced rubredoxin + 2 H+ = H2O2 + oxidized rubredoxin

Function (continued):
- evolution (Fe-SOR classification, detailed overview. One classification takes into consideration the primary and tertiary structures of SORs some enzymes contain only one Fe ion, but have a longer N-terminus with amino acid sequence and structural similarities with those of the respective domain of desulfoferrodoxins, but lacking the cysteine ligands to the desulforedoxin (Dfxs)-like center. According to the authors, SORs fall into three classes: classes I (Dfxs), II (neelaredoxins), and III (neelaredoxins structurally homologous to desulfoferrodoxins, with only one Fe center). In dendograms constructed from available amino acid sequences, class III enzymes cluster within the class I enzymes, it is plausible that class III SORs evolved from class I proteins by loss of the cysteine residues binding the desulforedoxin-like center, an event that may have occurred more than once because the Dfxs are not monophyletic. This classification misses the family of methanoferrodoxins. Another classification is based on the variability of N-terminal domains classifying SORs into seven classes. Class I or Dx-SOR includes the 2Fe-SORs, where the N-terminal is a desulforedoxin-like (Dx) domain. Class II includes the 1Fe-SORs that have no extra N-terminal domain. Class III SORs are analogous to Dx-SORs but lacking some or all of the Fe cysteine ligands (FeCys4) for the desulforedoxin-like Fe center and therefore lacking the FeCy4 site. Class IV includes SORs with an extra C-terminal domain containing an iron-sulfur center. The fifth class, termed HTH-Dx-SOR, includes Dx-SORs (2Fe-SOR) with an extended N-terminal helix-turn-helix domain present in transcription regulators. The sixth class, termed TAT-SOR, includes SORs from only a few organisms and the sequences are preceded by a putative twin-arginine signal peptide that suggests their periplasmic localization); Desulfovibrio desulfuricans, Desulfovibrio vulgaris, Archaeoglobus fulgidus, Dosidicus gigas, Pyrococcus furiosus, Desulfarculus baarsii, Thermotoga maritima, Pyrococcus horikoshii, Nanoarchaeum equitans, Ignicoccus hospitalis, Treponema pallidum [Sheng 2014]
- evolution (Giardia trophozoite expresses an enzyme probably acquired from a prokaryote by lateral gene transfer. Rubredoxins, small proteins with a [FeCys4] center known to be involved in electron transfer processes, are generally assumed to be the direct electron donors to SOR, based on the fact that the genes encoding rubredoxin and SOR lie in the same operon in some bacteria. Consistently, reduced rubredoxins are shown to reduce both 1Fe- and 2Fe-SORs, but physiological electron donors other than rubredoxins must exist because rubredoxins are missing in a large number of organisms that encode SORs); Giardia intestinalis [Testa 2011]
- evolution (based on the number of metal centres, superoxide reductases can be divided into two major subclasses: neelaredoxins (Nlr) solely contain the active site (1Fe-SOR), while desulfoferrodoxins (Dfx) harbour an additional rubredoxin-like iron centre (2Fe-SOR)); Ignicoccus hospitalis [Horch 2014b]
- evolution (the enzyme belongs to the class I superoxide reductase family); Desulfovibrio vulgaris [Folgosa 2011]
- evolution (the enzyme belongs to the class II superoxide reductase family); Megalodesulfovibrio gigas [Almeida 2013]
- malfunction (mutation of two residues in the second coordination sphere of the SOR iron active site, K48 and I118, leads to the formation of a high-valent iron-oxo species when the mutant proteins are reacted with H2O2); Desulfarculus baarsii [Bonnot 2014]
- malfunction (the enzyme-inactivated 1754M strain is significantly more air-sensitive than the wild-type strain on NOS agarose plates exposed to air); Treponema denticola [Caranto 2012]
- metabolism (the enzyme is involved in ROS detoxification); Thermotoga maritima [Lakhal 2011]
- physiological function (Giardia trophozoite expresses a SOR possibly involved in superoxide detoxification); Giardia intestinalis [Testa 2011]
- physiological function (SOR is responsible for reductive elimination of toxic superoxide as part of the detoxifying system); Desulfovibrio vulgaris, Megalodesulfovibrio gigas, Treponema pallidum, Desulfarculus baarsii, Nanoarchaeum equitans, Pyrococcus furiosus, Thermotoga maritima, Pyrococcus horikoshii, Desulfovibrio desulfuricans [Pinto 2010]
- physiological function (SOR is responsible for reductive eliminatioon of toxic superoxide as part of the detoxifying system); Archaeoglobus fulgidus [Pinto 2010]
- physiological function (enzyme SOR efficiently detoxifies reactive oxygen species. Overexpression of SOD can improve the tolerance of transgenic organisms to various oxidative stresses); Pyrococcus furiosus [Jiang 2017]
- physiological function (superoxide reductase (SOR )is a small non-heme iron protein that is not involved in oxidation reactions, but in superoxide radical detoxification in microorganisms); Desulfarculus baarsii [Bonnot 2014]
- physiological function (superoxide reductase (SOR) affords protection from oxidative stress by reducing the superoxide anion to hydrogen peroxide); Giardia intestinalis [Sousa 2015]
- physiological function (superoxide reductase from the air-sensitive oral spirochete Treponema denticola is a principal enzymatic scavenger of superoxide in this organism, role for the enzyme in oxidative stress protection of O2-exposed Treponema denticola 35405); Treponema denticola [Caranto 2012]
- physiological function (superoxide reductase is involved in superoxide detoxification); Desulfarculus baarsii [Bonnot 2010]
- physiological function (superoxide reductase, SOR, is a superoxide detoxification system, with a role of the rubredoxin-like iron center in the superoxide detoxifying activity of SOR, overview); Desulfarculus baarsii [Bonnot 2011]
- physiological function (superoxide reductases play a key role in defence mechanisms against toxic oxygen species. SOR is responsible for scavenging toxic superoxide anion radicals, catalysing the one-electron reduction of superoxide to hydrogen peroxide); Archaeoglobus fulgidus [Bandeiras 2010]
- physiological function (the enzyme may contributes to the protection of cells from oxygen radicals formed by flavoproteins during periodic exposure to oxygen in natural environments); Methanosarcina mazei [Krätzer 2011]
- physiological function (the neelaredoxin-type SOR keeps toxic oxygen species levels under control. SORs are involved in scavenging superoxide radicals from the cell by catalyzing the reduction of superoxide to hydrogen peroxide); Ignicoccus hospitalis [Pinho 2010]

Expression:
- activity remains essentially unchanged with change in the growth condition (maltose + peptides, maltose, maltose + peptides + sulfur S(0), maltose + sulfur S(0), peptides + sulfur S(0)); Pyrococcus furiosus [Adams 2001]
- up-regulated (slight upregulation is induced by a short oxygen exposure); Thermotoga maritima [Lakhal 2011]

Localisation:
- cytoplasm; Megalodesulfovibrio gigas [Almeida 2013]

Source tissue:
- recombinant enzyme within midgut proteins extracted from transgenic Bombyx mori strain A4SOR and nontransgenic strain Dazao larvae on day 3 of the fifth instar; Pyrococcus furiosus [Jiang 2017]
- trophozoite; Giardia intestinalis [Testa 2011]

Variants:
- construction of inactive 1754M strain containing the insertionally inactivated Td SOR gene; Treponema denticola [Caranto 2012]
- expression in Nicotiana tabacum as fusion protein with green fluorescent protein. Enzyme construct localizes to cytosol and nucleus. Enzyme retains its function and heat stability. Plant cells expressing the enzyme show enhanced survival at high temperatures; Pyrococcus furiosus [Im 2005]
- C13S (destruction of native Fe(SCys)4 site with complete loss of its iron, no enzymic activity. Fe(NHis)4(SCys) site and protein homodimer remain intact); Desulfovibrio vulgaris [Emerson 2003]
- C13S (mutant enzyme kinetics in comparison to the wild-type enzyme); Desulfovibrio vulgaris [Huang 2007]
- C13S (site-directed mutagenesis, the lack of iron center I in the C13S SOR mutant does not significantly affect the folding of iron center II and its reactivity with superoxide); Desulfarculus baarsii [Bonnot 2011]
- E114A (crystal structure); Desulfarculus baarsii [Pinto 2010]
- E114A (site-directed mutagenesis, crystal structure determination); Desulfarculus baarsii [Sheng 2014]
- E114A (the mutant shows significantly modified pulse radiolysis kinetics for the protonation process of the first reaction intermediate compared to the wild-type enzyme, mutation results in both a strengthening of the S-Fe bond and an increase in the extent of freeze-trapping of a Fe-peroxo species after treatment with H2O2 by a specific strengthening of the Fe-O bond, spectroscopic mutant analysis, overview); Desulfarculus baarsii [Mathe 2007]
- E12Q (lacking the highly conserved glutamate residue of the active site without profound influence on the iron binding behaviour); Archaeoglobus fulgidus [Todorovic 2009]
- E12Q (mutation in corrdination site of iron. Detailed kinetic analysis); Archaeoglobus fulgidus [Rodrigues 2006]
- E12Q (site-directed mutagenesis); Archaeoglobus fulgidus [Sheng 2014]
- E12V (lacking the highly conserved glutamate residue of the active site without profound influence on the iron binding behaviour); Archaeoglobus fulgidus [Todorovic 2009]
- E12V (mutation in corrdination site of iron. Detailed kinetic analysis); Archaeoglobus fulgidus [Rodrigues 2006]
- E12V (redox properties of the mutant compared to the wild-type enzyme); Archaeoglobus fulgidus [Pinto 2010]
- E12V (site-directed mutagenesis); Archaeoglobus fulgidus [Sheng 2014]
- E23A (site-directed mutagenesis); Ignicoccus hospitalis [Sheng 2014]
- E46A (site-directed mutagenesis, crystal structure determination); Desulfarculus baarsii [Sheng 2014]
- E47A; Desulfovibrio vulgaris [Emerson 2002]
- E47A (E47 is not the base responsible for pH transitions, and not involved in formation of the first reaction intermediate); Desulfarculus baarsii [Niviere 2004]
- E47A (FITR study, presence of E47 is important for the structural reorganization accompanying iron oxidation); Desulfarculus baarsii [Berthomieu 2002]
- E47A (active site of the mutant can transiently stabilize an Fe3+ peroxo species); Desulfarculus baarsii [Mathe 2002]
- E47A (comparison of wild-type and mutant transient intermdiates); Desulfarculus baarsii [Brines 2007]
- E47A (crystallization data); Desulfarculus baarsii [Adam 2004]
- E47A (mutation has almost no effect on the reaction with superoxide); Desulfarculus baarsii [Lombard 2001]
- E47A (redox properties of the mutant compared to the wild-type enzyme); Desulfovibrio vulgaris, Desulfarculus baarsii [Pinto 2010]
- E47A (site-directed mutagenesis); Desulfovibrio desulfuricans, Desulfovibrio vulgaris [Sheng 2014]
- E47A (site-directed mutagenesis, crystal structure determination); Desulfarculus baarsii [Sheng 2014]
- E47A (the electronic absorption band corresponding to the oxidized active site exhibits a pH-dependent alkaline transition changing from ca. 644 to 560 nm as the pH increases and with an apparent pKa of 9.0 in wild-type. In mutant E47A, this pKa shifts to 6.7); Desulfarculus baarsii [Mathe 2005]
- E47A (the mutation of 2Fe-SOR results in an identical 600 nm intermediate that decays at the same rate as for the wild-type protein at and above neutral pH, but to a solvent- rather than glutamate-ligated resting ferric SOR site, mutant enzyme kinetics in comparison to the wild-type enzyme); Desulfovibrio vulgaris [Huang 2007]
- E47A E47 may interact with the iron atom of ferric center II, most likely by carboxylate ligation; Desulfovibrio vulgaris [Coulter 2000]
- E48A (site-directed mutagenesis); Desulfovibrio desulfuricans, Desulfovibrio vulgaris, Treponema pallidum [Sheng 2014]
- I118S (site-directed mutagenesis, the mutat shows an altered active site compared to the wild-type and formation of a high-valent iron-oxo species when the mutant protein is reacted with H2O2.. For I118S, formation of the iron-oxo species can also result from the cleavage of the O-O bond of an FeIII-OOH intermediate); Desulfarculus baarsii [Bonnot 2014]
- K48A (lysyl side chain may participate in directing the superoxide toward the active site and in directing the protonation pathway of the ferric-(hydro)peroxo intermediate toward release of hydrogen peroxide); Desulfovibrio vulgaris [Emerson 2002]
- K48A (mutant enzyme kinetics in comparison to the wild-type enzyme); Desulfovibrio vulgaris [Huang 2007]
- K48A (redox properties of the mutant compared to the wild-type enzyme); Desulfovibrio vulgaris, Treponema pallidum, Desulfarculus baarsii [Pinto 2010]
- K48I (20-fold lower second-order rate constant for the oxidation of the iron center by superoxide compared to wild-type enzyme, K48 may play a role in directing and stabilizing superoxide to the active site at center II); Desulfarculus baarsii [Lombard 2001]
- K48I (FITR study, catalytic role of K48 is purely electrostatic, guiding superoxide toward the reduced iron); Desulfarculus baarsii [Berthomieu 2002]
- K48I (K48 is not the base responsible for pH transitions, and not involved in formation of the first reaction intermediate); Desulfarculus baarsii [Niviere 2004]
- K48I (site-directed mutagenesis); Desulfarculus baarsii [Sheng 2014]
- K48I (site-directed mutagenesis, the mutat shows an altered active site compared to the wild-type and formation of a high-valent iron-oxo species when the mutant protein is reacted with H2O2. For the K48I mutant, the Fe=O species is formed from the FeIII-OOH species); Desulfarculus baarsii [Bonnot 2014]
- K48I (the electronic absorption band corresponding to the oxidized active site exhibits a pH-dependent alkaline transition changing from ca. 644 to 560 nm as the pH increases and with an apparent pKa of 9.0 in wild-type. In mutant K48I, this pKa shifts to 7.6); Desulfarculus baarsii [Mathe 2005]
- P8E (site-directed mutagenesis, pH-induced transition of the mutant is similar to the wild-type enzyme, the reactivity of the N. equitans P8E Nlr mutant towards superoxide measured at different pHs is identical to that of the wild-type protein); Nanoarchaeum equitans [Rodrigues 2008]
- T24K (site-directed mutagenesis); Ignicoccus hospitalis [Sheng 2014]
- the mutant enzymes lacking the glutamate and lysine residues close to the active site can be a competent superoxide reductase; Ignicoccus hospitalis [Pinto 2015]
- Y115A (site-directed mutagenesis, the Y115A SOR mutant folds properly, this mutation does not affect the general properties of the two iron sites of SOR); Desulfarculus baarsii [Bonnot 2011]

Subunits:
- enzyme structure modeling; Giardia intestinalis [Sousa 2015]
- homology structural modeling using the Tp SOR structure, PDB ID 1Y07, as template, overview; Treponema denticola [Caranto 2012]
- primary structure, structure-function relationship, overview; Megalodesulfovibrio gigas, Pyrococcus furiosus [Pereira 2007]
- structure-function relationship, overview; Methanothermobacter thermautotrophicus, Desulfovibrio desulfuricans, Treponema pallidum, Archaeoglobus fulgidus, Desulfarculus baarsii, Desulfovibrio vulgaris, Thermotoga maritima [Pereira 2007]
- three-dimensional modelling of the enzyme; Nanoarchaeum equitans [Rodrigues 2008]
- three-dimensional structure of the neelaredoxin, overview; Pyrococcus furiosus [Pinto 2010]
- x * 13700, recombinant enzyme; Archaeoglobus fulgidus [Bandeiras 2010]
- x * 14000, SDS-PAGE; Pyrococcus furiosus [Jenney 1999]
- x * 14323, deduced from nucleotide sequence; Pyrococcus furiosus [Jenney 1999]
- x * 20000, SDS-PAGE; Methanosarcina mazei [Krätzer 2011]
- dimer; Desulfarculus baarsii, Desulfovibrio desulfuricans, Treponema pallidum [Lombard 2001, Sheng 2014]
- dimer (1 * 13800 + 1 * 13670, ESI-MS); Treponema pallidum [Jovanovic 2000]
- dimer (2 * 14000); Desulfovibrio desulfuricans [Pereira 2007]
- dimer (2 * 14000, SDS-PAGE); Treponema pallidum [Jovanovic 2000]
- dimer (2 * 14000, a homodimer); Treponema pallidum [Pereira 2007]
- dimer (2 * 14028, ES-MS); Desulfarculus baarsii [Lombard 2000]
- dimer (2 * 15000, SDS-PAGE); Archaeoglobus fulgidus [Rodrigues 2007]
- homodimer; Desulfarculus baarsii, Megalodesulfovibrio gigas [Pinto 2010, Almeida 2013]
- homodimer (the 1Fe-SOR from Treponema pallidum, which has an extra N-terminal domain reminiscent of those from 2Fe-SORs, is a homodimer); Treponema pallidum [Pinto 2010]
- homodimer (three-dimensional structure of SOR, overview); Desulfovibrio desulfuricans [Pinto 2010]
- homodimer (three-dimensional structure of the homodimeric SOR, modelling, overview); Desulfarculus baarsii [Bonnot 2011]
- homotetramer; Archaeoglobus fulgidus, Nanoarchaeum equitans, Thermotoga maritima, Pyrococcus horikoshii [Pinto 2010]
- homotetramer (1Fe-SOR); Pyrococcus furiosus [Pinto 2010]
- homotetramer 4 * 14000, SDS-PAGE; Ignicoccus hospitalis [Pinto 2015]
- tetramer; Giardia intestinalis, Pyrococcus furiosus, Thermotoga maritima, Pyrococcus horikoshii [Testa 2011, Sheng 2014]
- tetramer (4 * 14300); Pyrococcus furiosus [Yeh 2000]

Molecular weight:
- 13670 Da (1 * 13800 + 1 * 13670, ESI-MS); Treponema pallidum [Jovanovic 2000]
- 13700 Da (x * 13700, recombinant enzyme); Archaeoglobus fulgidus [Bandeiras 2010]
- 13800 Da (1 * 13800 + 1 * 13670, ESI-MS); Treponema pallidum [Jovanovic 2000]
- 14000 4 * 14000, SDS-PAGE; Ignicoccus hospitalis [Pinto 2015]
- 14000 Da (2 * 14000); Desulfovibrio desulfuricans [Pereira 2007]
- 14000 Da (2 * 14000, SDS-PAGE); Treponema pallidum [Jovanovic 2000]
- 14000 Da (2 * 14000, a homodimer); Treponema pallidum [Pereira 2007]
- 14000 Da (x * 14000, SDS-PAGE); Pyrococcus furiosus [Jenney 1999]
- 14028 Da (2 * 14028, ES-MS); Desulfarculus baarsii [Lombard 2000]
- 14300 Da (4 * 14300); Pyrococcus furiosus [Yeh 2000]
- 14323 Da (x * 14323, deduced from nucleotide sequence); Pyrococcus furiosus [Jenney 1999]
- 15000 Da (2 * 15000, SDS-PAGE); Archaeoglobus fulgidus [Rodrigues 2007]
- 19000 Da (gel filtration); Methanosarcina mazei [Krätzer 2011]
- 20000 Da (x * 20000, SDS-PAGE); Methanosarcina mazei [Krätzer 2011]
- 26000 Da (gel filtration); Treponema pallidum [Jovanovic 2000]
- 27000 Da (gel filtration); Desulfarculus baarsii [Lombard 2000]
- 29000 Da; Megalodesulfovibrio gigas [Almeida 2013]
- 30000 Da (gel filtration); Archaeoglobus fulgidus [Rodrigues 2007]

pH optimum:
- ionic strength dependence of superoxide-mediated rubredoxin oxidation; Megalodesulfovibrio gigas [Almeida 2013]
- 7 (assay at); Archaeoglobus fulgidus [Rodrigues 2007]
- 7-7.5; Giardia intestinalis [Testa 2011]
- 7-8 (assay at); Desulfovibrio vulgaris [Huang 2007]
- 7.3 (assay at); Treponema denticola [Caranto 2012]
- 7.6 (assay at); Desulfarculus baarsii, Megalodesulfovibrio gigas [Bonnot 2011, Almeida 2013]

Temperature optimum:
- 10 °C (assay at); Giardia intestinalis [Testa 2011]
- 25 °C (assay at); Desulfarculus baarsii [Bonnot 2011]
- 25-37 °C (assay at); Treponema denticola [Caranto 2012]

Temperature range:
- 25 °C (enzyme functions efficiently in vitro at 25°C, which is 75°C below the organism's optimal growth temperature); Pyrococcus furiosus [Jenney 1999]

Thermal stability:
- the thermal stability of the protein is significantly higher in 100 mM 3-(N-morpholino)-propanesulfonic acid (MOPS), pH 7.0, compared to 50 mM Tris-HCl, pH 7.5; Giardia intestinalis [Sousa 2015]

Crystal structure:
- crystal structure analysis of the native and ferricyanide bound wild-type enzyme, PDB ID 1DFX; Desulfovibrio desulfuricans [Pinto 2010]
- crystal structure analysis of the native and Glu unbound wild-type enzyme, PDB ID 1Y07; Treponema pallidum [Pinto 2010]
- crystal structure analysis of the oxidized and Glu bound wild-type enzyme, PDB ID 2HVB; Pyrococcus horikoshii [Pinto 2010]
- crystal structure analysis of the reduced or the oxidized and Glu bound wild-type enzyme, PDB IDs 1DQI, 1DO6, and 1DQK; Pyrococcus furiosus [Pinto 2010]
- crystal structure analysis of the reduced wild-type enzyme, PDB ID 2AMU; Thermotoga maritima [Pinto 2010]
- crystal structure analysis of the wild-type and E114A mutant enzymes in different oxidation states, PDB IDs 2JI3, 2JI2, 2JI1, and 1VZI; Desulfarculus baarsii [Pinto 2010]
- crystal structure analysis, PDB ID 4BK8, modeling; Ignicoccus hospitalis [Horch 2014b]
- crystal structure determination at 1.55 A resolution, PDB ID 1Y07; Treponema pallidum [Sheng 2014]
- crystal structure determination at 1.9 A resolution, PDB ID 1DFX; Desulfovibrio desulfuricans [Sheng 2014]
- crystal structure determination at 2.0 A and 1.1 A resolution, respectively, PDB IDs 2AMU and 3QZB; Thermotoga maritima [Sheng 2014]
- crystal structure determination at 2.0 A and 1.7 A resolution, respectively, PDB IDs 1DO6 and 1DQI; Pyrococcus furiosus [Sheng 2014]
- crystal structure determination at 2.5 A resolution, PDB ID 2HVB; Pyrococcus horikoshii [Sheng 2014]
- crystal structures determination of wild/tzp and mutant enzymes at 1.15-1.95 A resolution, PDB IDs 1VZI, 1VZG, 1VZH, 2JI1, 2JI2, and 2JI3; Desulfarculus baarsii [Sheng 2014]
- crystallization of purified recombinant oxidized 1Fe-SOR at room temperature, by sitting-drop vapour-diffusion method, mixing of 15 mg/ml protein in 20 mM Tris-HCl pH 7.2, 150 mM NaCl, with different drop mixing ratios of protein and reservoir solutions, method optimization to hanging drop vapour diffusion method, mixing of 0.002 ml of protein solution with 0.0005 ml of reservoir solution containing 85 mM Tris, pH 8.5, 8.5 mM NiCl2, 15% v/v PEG 2000 MME, and 15% v/v glycerol, X-ray diffraction structure determination and analysis of the blue crystals at 2.4 A resolution; Ignicoccus hospitalis [Pinho 2010]
- crystallization of the native enzyme, X-ray diffraction structure determination and analysis at 1.9 A resolution, modelling; Desulfovibrio desulfuricans [Pereira 2007]
- crystallization of the recombinant and the native enzyme; Pyrococcus furiosus [Pereira 2007]
- crystallization of the recombinant enzyme; Treponema pallidum, Desulfarculus baarsii, Thermotoga maritima [Pereira 2007]
- in presence of polyethylene glycol and magnesium chloride. Crystals grown in presence of K3Fe(CN)6 belong to space group P21 and diffract belong 1.6 A resolution, crystals grown in presence of Na2IrCl6 belong to space group C2 and diffract beyond 1.55 A; Treponema pallidum [Santos-Silva 2005]
- mutant E47A, alone and in complex with ferrocyanide, the iron in the actice site is coordinated through a bent cyano bridge; Desulfarculus baarsii [Adam 2004]
- protein lacks the N-terminal domain with the desulforedoxin-type iron centre known from other soperoxide reductases. Lack of the iron centre causes a decrease in the cohersion of the domain and some disorder. The C-terminal domain shows the characteristic immunoglobulin-like fold and harbours the Fe(His)4(cys) active centre; Treponema pallidum [Santos-Silva 2006]
- purified enzyme, hanging drop vapour diffusion technique, mixing of 0.001 ml of 12 mg/ml protein solution in a 1:1 ratio with reservoir solution, and equilibration against 0.1 ml reservoir solution, method optimization, best crystals are obtained after 1 d in 24% v/v dioxane at protein:precipitant ratios of 0.002:0.0001, 0.0025:0.0001 and 0.003:0.0001 ml, 35% w/v glycerol is added to the cover slip to avoid dioxane evaporation, to a final volume of 0.006-0.010 ml, X-ray diffraction structure determination and analysis at 1.9-2.65 A resolution, modeling; Giardia intestinalis [Sousa 2015]
- purified recombinant enzyme, mixing of 0.0001 ml of 15 mg/ml protein in 20 mM phosphate buffer, pH 7.5, and 150 mM NaCl, with 0.0001 ml of reservoir solution, equilibration against 0.1 ml reservoir solution, vapour diffusion method, 2-3 days, method variantions, overview. X-ray diffraction structure determination and analysis at 1.9-2.4 A resolution, MAD method; Archaeoglobus fulgidus [Bandeiras 2010]
- sitting drop vapor diffusion method; Pyrococcus furiosus [Yeh 2000]

References:
[Jenney 1999] Jenney, F.E., Jr.; Verhagen, M.F.J.M.; Cui, X.; Adams, M.W.W. Anaerobic microbes: oxygen detoxification without superoxide dismutase (1999), Science, 286, 306-309.
[Jovanovic 2000] Jovanovic, T.; Ascenso, C.; Hazlett, K.R.O.; Sikkink, R.; Krebs, C.; Litwiller, R.; Benson, L.M.; Moura, I.; Moura, J.J.G.; Radolf, J.D.; Huynh, B.H.; Naylor, S.; Rusnak, F. Neelaredoxin, an iron-binding protein from the syphilis spirochete, Treponema pallidum, is a superoxide reductase (2000), J. Biol. Chem., 275, 28439-28448.
[Lombard 2000] Lombard, M.; Fontecave, M.; Touati, D.; Niviere, V. Reaction of the desulfoferrodoxin from Desulfoarculus baarsii with superoxide anion. Evidence for a superoxide reductase activity (2000), J. Biol. Chem., 275, 115-121.
[Yeh 2000] Yeh, A.P.; Hu, Y.; Jenney, F.E., Jr.; Adams, M.W.W.; Rees, D.C. Structures of the superoxide reductase from Pyrococcus furiosus in the oxidized and reduced states (2000), Biochemistry, 39, 2499-2508.
[Lombard 2001] Lombard, M.; Houee-Levin, C.; Touati, D.; Fontecave, M.; Niviere, V. Superoxide reductase from Desulfoarculus baarsii: reaction mechanism and role of glutamate 47 and lysine 48 in catalysis (2001), Biochemistry, 40, 5032-5040.
[Mathe 2002] Mathe, C.; Mattioli, T.A.; Horner, O.; Lombard, M.; Latour, J.M.; Fontecave, M.; Niviere, V. Identification of iron(III) peroxo species in the active site of the superoxide reductase SOR from Desulfoarculus baarsii (2002), J. Am. Chem. Soc., 124, 4966-4967.
[Coulter 2000] Coulter, E.D.; Emerson, J.P.; Kurtz, D.M., Jr.; Cabelli, D.E. Superoxide reactivity of rubredoxin oxidoreductase (desulfoferrodoxin) from Desulfovibrio vulgaris: a pulse radiolysis study (2000), J. Am. Chem. Soc., 122, 11555-11556.
[Emerson 2002] Emerson, J.P.; Coulter, E.D.; Cabelli, D.E.; Phillips, R.S.; Kurtz, D.M., Jr. Kinetics and mechanism of superoxide reduction by two-iron superoxide reductase from Desulfovibrio vulgaris (2002), Biochemistry, 41, 4348-4357.
[Berthomieu 2002] Berthomieu, C.; Dupeyrat, F.; Fontecave, M.; Vermeglio, A.; Niviere, V. Redox-dependent structural changes in the superoxide reductase from Desulfoarculus baarsii and Treponema pallidum: a FTIR study (2002), Biochemistry, 41, 10360-10368.
[Niviere 2004] Niviere, V.; Asso, M.; Weill, C.O.; Lombard, M.; Guigliarelli, B.; Favaudon, V.; Houee-Levin, C. Superoxide reductase from Desulfoarculus baarsii: identification of protonation steps in the enzymatic mechanism (2004), Biochemistry, 43, 808-818.
[Emerson 2003] Emerson, J.P.; Cabelli, D.E.; Kurtz, D.M., Jr. An engineered two-iron superoxide reductase lacking the [Fe(SCys)4] site retains its catalytic properties in vitro and in vivo (2003), Proc. Natl. Acad. Sci. USA, 100, 3802-3807.
[Adam 2004] Adam, V.; Royant, A.; Niviere, V.; Molina-Heredia, F.P.; Bourgeois, D. Structure of superoxide reductase bound to ferrocyanide and active site expansion upon X-ray-induced photo-reduction (2004), Structure, 12, 1729-1740.
[Santos-Silva 2005] Santos-Silva, T.; Trincao, J.; Carvalho, A.L.; Bonifacio, C.; Auchere, F.; Moura, I.; Moura, J.J.; Romao, M.J. Superoxide reductase from the syphilis spirochete Treponema pallidum: crystallization and structure determination using soft X-rays (2005), Acta Crystallogr. Sect. F, 61, 967-970.
[Rodrigues 2006] Rodrigues, J.V.; Abreu, I.A.; Cabelli, D.; Teixeira, M. Superoxide reduction mechanism of Archaeoglobus fulgidus one-iron superoxide reductase (2006), Biochemistry, 45, 9266-9278.
[Im 2005] Im, Y.J.; Ji, M.; Lee, A.M.; Boss, W.F.; Grunden, A.M. Production of a thermostable archaeal superoxide reductase in plant cells (2005), FEBS Lett., 579, 5521-5526.
[Mathe 2005] Mathe, C.; Niviere, V.; Mattioli, T.A. Fe3+-hydroxide ligation in the superoxide reductase from Desulfoarculus baarsii is associated with pH dependent spectral changes (2005), J. Am. Chem. Soc., 127, 16436-16441.
[Santos-Silva 2006] Santos-Silva, T.; Trincao, J.; Carvalho, A.L.; Bonifacio, C.; Auchere, F.; Raleiras, P.; Moura, I.; Moura, J.J.; Romao, M.J. The first crystal structure of class III superoxide reductase from Treponema pallidum (2006), J. Biol. Inorg. Chem., 11, 548-558.
[Rodrigues 2007] Rodrigues, J.V.; Saraiva, L.M.; Abreu, I.A.; Teixeira, M.; Cabelli, D.E. Superoxide reduction by Archaeoglobus fulgidus desulfoferrodoxin: comparison with neelaredoxin (2007), J. Biol. Inorg. Chem., 12, 248-256.
[Huang 2007] Huang, V.W.; Emerson, J.P.; Kurtz, D.M. Reaction of Desulfovibrio vulgaris two-iron superoxide reductase with superoxide: insights from stopped-flow spectrophotometry (2007), Biochemistry, 46, 11342-11351.
[Pereira 2007] Pereira, A.S.; Tavares, P.; Folgosa, F.; Almeida, R.M.; Moura, I.; Moura, J.J. Superoxide reductases (2007), Eur. J. Inorg. Chem., 2007, 2569-2581.
[Brines 2007] Brines, L.M.; Kovacs, J.A. Understanding the mechanism of superoxide reductase promoted reduction of superoxide (2007), Eur. J. Inorg. Chem., 2007, 29-38.
[Mathe 2007] Mathe, C.; Weill, C.O.; Mattioli, T.A.; Berthomieu, C.; Houee-Levin, C.; Tremey, E.; Niviere, V. Assessing the role of the active-site cysteine ligand in the superoxide reductase from Desulfoarculus baarsii (2007), J. Biol. Chem., 282, 22207-22216.
[Rodrigues 2008] Rodrigues, J.V.; Victor, B.L.; Huber, H.; Saraiva, L.M.; Soares, C.M.; Cabelli, D.E.; Teixeira, M. Superoxide reduction by Nanoarchaeum equitans neelaredoxin, an enzyme lacking the highly conserved glutamate iron ligand (2008), J. Biol. Inorg. Chem., 13, 219-228.
[Todorovic 2009] Todorovic, S.; Rodrigues, J.V.; Pinto, A.F.; Thomsen, C.; Hildebrandt, P.; Teixeira, M.; Murgida, D.H. Resonance Raman study of the superoxide reductase from Archaeoglobus fulgidus, E12 mutants and a natural variant (2009), Phys. Chem. Chem. Phys., 11, 1809-1815.
[Bandeiras 2010] Bandeiras, T.M.; Romao, C.V.; Rodrigues, J.V.; Teixeira, M.; Matias, P.M. Purification, crystallization and X-ray crystallographic analysis of Archaeoglobus fulgidus neelaredoxin (2010), Acta Crystallogr. Sect. F, 66, 316-319.
[Pinho 2010] Pinho, F.G.; Romao, C.V.; Pinto, A.F.; Saraiva, L.M.; Huber, H.; Matias, P.M.; Teixeira, M.; Bandeiras, T.M. Cloning, purification, crystallization and X-ray crystallographic analysis of Ignicoccus hospitalis neelaredoxin (2010), Acta Crystallogr. Sect. F, 66, 605-607.
[Pinto 2010] Pinto, A.; Rodrigues, J.; Teixeira, M. Reductive elimination of superoxide: Structure and mechanism of superoxide reductases (2010), Biochim. Biophys. Acta, 1804, 285-297.
[Bonnot 2010] Bonnot, F.; Houee-Levin, C.; Favaudon, V.; Niviere, V. Photochemical processes observed during the reaction of superoxide reductase from Desulfoarculus baarsii with superoxide. Re-evaluation of the reaction mechanism (2010), Biochim. Biophys. Acta, 1804, 762-767.
[Bonnot 2011] Bonnot, F.; Duval, S.; Lombard, M.; Valton, J.; Houee-Levin, C.; Niviere, V. Intermolecular electron transfer in two-iron superoxide reductase: a putative role for the desulforedoxin center as an electron donor to the iron active site (2011), J. Biol. Inorg. Chem., 16, 889-898.
[Folgosa 2011] Folgosa, F.; Cordas, C.M.; Santos, J.A.; Pereira, A.S.; Moura, J.J.; Tavares, P.; Moura, I. New spectroscopic and electrochemical insights on a class I superoxide reductase: evidence for an intramolecular electron-transfer pathway (2011), Biochem. J., 438, 485-494.
[Caranto 2012] Caranto, J.D.; Gebhardt, L.L.; MacGowan, C.E.; Limberger, R.J.; Kurtz, D.M. Treponema denticola superoxide reductase: in vivo role, in vitro reactivities, and a novel [Fe(Cys)(4)] site (2012), Biochemistry, 51, 5601-5610.
[Almeida 2013] Almeida, R.M.; Turano, P.; Moura, I.; Moura, J.J.; Pauleta, S.R. Superoxide reductase: different interaction modes with its two redox partners (2013), ChemBioChem, 14, 1858-1866.
[Krätzer 2011] Krätzer, C.; Welte, C.; Dörner, K.; Friedrich, T.; Deppenmeier, U. Methanoferrodoxin represents a new class of superoxide reductase containing an iron-sulfur cluster (2011), FEBS J., 278, 442-451.
[Testa 2011] Testa, F.; Mastronicola, D.; Cabelli, D.E.; Bordi, E.; Pucillo, L.P.; Sarti, P.; Saraiva, L.M.; Giuffre, A.; Teixeira, M. The superoxide reductase from the early diverging eukaryote Giardia intestinalis (2011), Free Radic. Biol. Med., 51, 1567-1574.
[Pinto 2015] Pinto, A.F.; Romao, C.V.; Pinto, L.C.; Huber, H.; Saraiva, L.M.; Todorovic, S.; Cabelli, D.; Teixeira, M. Superoxide reduction by a superoxide reductase lacking the highly conserved lysine residue (2015), J. Biol. Inorg. Chem., 20, 155-164.
[Sousa 2015] Sousa, C.M.; Carpentier, P.; Matias, P.M.; Testa, F.; Pinho, F.; Sarti, P.; Giuffre, A.; Bandeiras, T.M.; Romao, C.V. Superoxide reductase from Giardia intestinalis structural characterization of the first SOR from a eukaryotic organism shows an iron centre that is highly sensitive to photoreduction (2015), Acta Crystallogr. Sect. D, 71, 2236-2247 .
[Bonnot 2014] Bonnot, F.; Tremey, E.; von Stetten, D.; Rat, S.; Duval, S.; Carpentier, P.; Clemancey, M.; Desbois, A.; Niviere, V. Formation of high-valent iron-oxo species in superoxide reductase characterization by resonance Raman spectroscopy (2014), Angew. Chem. Int. Ed. Engl., 53, 5926-5930 .
[Sheng 2014] Sheng, Y.; Abreu, I.; Cabelli, D.; Maroney, M.; Miller, A.; Teixeira, M.; Valentine, J. Superoxide dismutases and superoxide reductases (2014), Chem. Rev., 114, 3854-3918 .
[Jiang 2017] Jiang, L.; Huang, C.; Wang, B.; Guo, H.; Sun, Q.; Xia, F.; Xu, G.; Xia, Q. Enhanced heat tolerance in transgenic silkworm via overexpression of Pyrococcus furiosus superoxide reductase (2017), Insect Biochem. Mol. Biol., 92, 40-44 .
[Adams 2001] Adams, M.; Holden, J.; Menon, A.; Schut, G.; Grunden, A.; Hou, C.; Hutchins, A.; Jenney F.E., J.; Kim, C.; Ma, K.; Pan, G.; Roy, R.; Sapra, R.; Story, S.; Verhagen, M. Key role for sulfur in peptide metabolism and in regulation of three hydrogenases in the hyperthermophilic archaeon Pyrococcus furiosus (2001), J. Bacteriol., 183, 716-724 .
[Horch 2014b] Horch, M.; Pinto, A.; Mroginski, M.; Teixeira, M.; Hildebrandt, P.; Zebger, I. Metal-induced histidine deprotonation in biocatalysis? Experimental and theoretical insights into superoxide reductase (2014), RSC Adv., 4, 54091-54095 .
[Lakhal 2011] Lakhal, R.; Auria, R.; Davidson, S.; Ollivier, B.; Durand, M.; Dolla, A.; Hamdi, M.; Combet-Blanc, Y. Oxygen uptake rates in the hyperthermophilic anaerobe Thermotoga maritima grown in a bioreactor under controlled oxygen exposure Clues to its defence strategy against oxidative stress (2011), Arch. Microbiol., 193, 429-438 .